# DCBLD2
Organism: Homo sapiens
Protein name: Discoidin, CUB and LCCL domain-containing protein 2

Ligands in cell-cell communication lists:
- SEMA4B (Semaphorin-4B): listed by Baccin 2019 (via LIANA), CellTalkDB, Cellinker (via LIANA), ConnectomeDB2025, EMBRACE (via LIANA), ICELLNET v2, LIANA consensus, LRdb, NicheNet v2, OmniPath ligrecextra, Ramilowski 2015, connectomeDB2020, iTALK; Semaphorin; plasma membrane ligand; literature supported; PMID 17213806